Reaction: (6R)-10-formyltetrahydrofolate (MNXM1102376) + 5-amino-1-(5-phospho-beta-D-ribosyl)imidazole-4-carboxamide (MNXM1103365) = (6S)-5,6,7,8-tetrahydrofolate (MNXM1103936) + 5-formamido-1-(5-phospho-D-ribosyl)imidazole-4-carboxamide (MNXM1104518)
Mass and charge balanced.
Compounds:
- (6R)-10-formyltetrahydrofolate (MNXM1102376; chebi:195366), C20H21N7O7, charge -2, SMILES NC1=NC2=C(N[C@@H](CN(C=O)C3=CC=C(C(=O)N[C@@H](CCC(=O)[O-])C(=O)[O-])C=C3)CN2)C(=O)N1
- 5-amino-1-(5-phospho-beta-D-ribosyl)imidazole-4-carboxamide (MNXM1103365; chebi:58475), C9H13N4O8P, charge -2, SMILES NC(=O)C1=C(N)N([C@@H]2O[C@H](COP(=O)([O-])[O-])[C@@H](O)[C@H]2O)C=N1
- (6S)-5,6,7,8-tetrahydrofolate (MNXM1103936; chebi:57453), C19H21N7O6, charge -2, SMILES NC1=NC2=C(N[C@@H](CNC3=CC=C(C(=O)N[C@@H](CCC(=O)[O-])C(=O)[O-])C=C3)CN2)C(=O)N1
- 5-formamido-1-(5-phospho-D-ribosyl)imidazole-4-carboxamide (MNXM1104518; chebi:58467), C10H13N4O9P, charge -2, SMILES NC(=O)C1=C(NC=O)N([C@@H]2O[C@H](COP(=O)([O-])[O-])[C@@H](O)[C@H]2O)C=N1

The same reaction in each source database:
- BiGG: 5-Formamido-1-(5-phospho-D-ribosyl)imidazole-4-carboxamide + 5,6,7,8-Tetrahydrofolate = 10-Formyltetrahydrofolate + 5-Amino-1-(5-Phospho-D-ribosyl)imidazole-4-carboxamide
- KEGG: 10-Formyltetrahydrofolate + 1-(5'-Phosphoribosyl)-5-amino-4-imidazolecarboxamide <=> Tetrahydrofolate + 1-(5'-Phosphoribosyl)-5-formamido-4-imidazolecarboxamide
- Rhea: (6R)-10-formyltetrahydrofolate + 5-amino-1-(5-phospho-beta-D-ribosyl)imidazole-4-carboxamide = 5-formamido-1-(5-phospho-D-ribosyl)imidazole-4-carboxamide + (6S)-5,6,7,8-tetrahydrofolate
- SABIO-RK: 10-Formyltetrahydrofolate + 1-(5'-Phosphoribosyl)-5-amino-4-imidazolecarboxamide = 5,6,7,8-Tetrahydrofolate + 1-(5'-Phosphoribosyl)-5-formamido-4-imidazolecarboxamide
- ModelSEED: 10-Formyltetrahydrofolate + AICAR = Tetrahydrofolate + FAICAR
- VMH: 10-Formyltetrahydrofolate + 5-Amino-1-(5-Phospho-D-ribosyl)imidazole-4-carboxamide => 5,6,7,8-Tetrahydrofolate + 5-Formamido-1-(5-phospho-D-ribosyl)imidazole-4-carboxamide

Names: Phosphoribosylaminoimidazolecarboxamide formyltransferase; 10-formyltetrahydrofolate:5'-phosphoribosyl-5-amino-4-imidazolecarboxamide formyltransferase; 10-Formyltetrahydrofolate:5'-phosphoribosyl-5-amino-4-imidazolecarboxamide formyltransferase; 10-Formyltetrahydrofolate:5'-phosphoribosyl-5-amino-4-; 10-formyltetrahydrofolate:5'-phosphoribosyl-5-amino-4-imidazole-carboxamide N-formyltransferase; 5'-phosphoribosyl-5-amino-4-imidazolecarboxamide formyltransferase; 5-amino-1-ribosyl-4-imidazolecarboxamide 5'-phosphate transformylase; 5-amino-4-imidazolecarboxamide ribonucleotide transformylase; 5-amino-4-imidazolecarboxamide ribotide transformylase; AICAR formyltransferase; AICAR transformylase; R04560; aminoimidazolecarboxamide ribonucleotide transformylase; imidazolecarboxamide formyltransferase; phosphoribosylaminoimidazolecarboxamide formyltransferase; phosphoribosylaminoimidazolecarboxamide formyltransferase / IMP cyclohydrolase; phosphoribosylaminoimidazolecarboxamideformyltransferase; AICARTRANSFORM-RXN.d
EC numbers: 2.1.2.3 (phosphoribosylaminoimidazolecarboxamide formyltransferase)
Source identifiers: BiGG AICART, KEGG R04560, Rhea 22192, SABIO-RK 122, ModelSEED rxn03137, ModelSEED rxn27692, VMH AICART
MetaNetX MNXR190625
